Caption: Metabolite integrated metabolic pathway analysis in liver of mice treated with individual and combined AFM1 and OTA. (A) DMSO vs. AFM1, (B) DMSO vs. OTA, (C) DMSO vs. AFM1+OTA, and (D) the number of changed metabolites in different mycotoxins treatment. Red represents the upregulated metabolites and the green represents the downregulated metabolites with criterion of FC > 1.50, and p < 0.05.
Paper: Metabolomic Analysis Reveals the Mechanisms of Hepatotoxicity Induced by Aflatoxin M1 and Ochratoxin A. Ya-Nan Gao, et al. Toxins (Basel). 2022 Feb;14(2):141. PMC8880135, F4a
Pathway figure: Metabolomic Analysis Reveals the Mechanisms of Hepatotoxicity Induced by Aflatoxin M1 and Ochratoxin A
